Plastoquinol biosynthesis in Synechocystis sp. PCC 6803
Subsystem of iSynCJ816, a genome-scale metabolic model of Synechocystis sp. PCC 6803. It holds 1 reaction and 1 gene.
The model file names no subsystems; reactions are grouped by the subsystem or pathway that their identifiers have in BiGG, VMH, KEGG or MetaCyc, so a group may be only a fragment of its pathway.

reaction | equation | compartment | EC | gene rule | PMID
Hydroxybenzoate nonaprenyltransferase | 4-Hydroxybenzoate + All-trans-Nonaprenyl diphosphate -> 3-Nonaprenyl-4-hydroxybenzoate + Diphosphate | cytosol | - | SGL_RS16820 | -